SNCG (Homo sapiens): relations recorded in Comparative Toxicogenomics Database

SNCG is affected by 17beta-hydroxy-17-methylestra-4,9,11-trien-3-one [PMID 17010196]; 5-aza-2'-deoxycytidine [PMID 18320071]; acrylamide [PMID 32763439]; benzo[a]pyrene [PMID 21569818, 21871943, 22228805, 22610609, 27901495, 32234424]; cadmium atom [PMID 24376830]; calcitriol [PMID 21592394, 26485663]; carmustine [PMID 15980968]; cisplatin [PMID 27392435]; diazinon [PMID 22964155]; nickel atom [PMID 14575637, 25583101]; sulforaphane [PMID 31838189]; testosterone [PMID 21592394]; tetrahydropalmatine [PMID 20109541]; trichostatin A [PMID 14575637]; tris(2-butoxyethyl) phosphate [PMID 29024780]; valproic acid [PMID 15901671, 23665938, 25979313, 29154799].